Target: UBE2D4
Organism: Homo sapiens
Identifier: Q9Y2X8
Protein name: Ubiquitin-conjugating enzyme E2 D4

Regulation collected from pathway and interaction resources:
1. RPS27A+UBA1 complex activates UBE2D4 [SIGNOR; PMID 34199813]
2. RPS27A+UBA6 complex activates UBE2D4 [SIGNOR; PMID 34199813]
3. UBA1+UBA52 complex activates UBE2D4 [SIGNOR; PMID 34199813]
4. UBA1+UBB complex activates UBE2D4 [SIGNOR; PMID 34199813]
5. UBA1+UBC complex activates UBE2D4 [SIGNOR; PMID 34199813]
6. UBA52+UBA6 complex activates UBE2D4 [SIGNOR; PMID 34199813]
7. UBA6+UBB complex activates UBE2D4 [SIGNOR; PMID 34199813]
8. UBA6+UBC complex activates UBE2D4 [SIGNOR; PMID 34199813]
9. Binding partners, no direction known: AMFR [Lit-BM-17, SPIKE; PMID 19549727, 19690564]; DTX2 [HPRD, HuRI, InnateDB, IntAct, SPIKE; PMID 16189514, 19549727, 25416956, 31515488, 32296183, 16713569]; DTX3 [HuRI, IntAct, SPIKE; PMID 19549727, 32296183]; MAGEA11 [HPRD, SPIKE; PMID 16189514]; MID1 [HINT, HuRI, IntAct, Lit-BM-17, SPIKE; PMID 21143188, 19549727, 32296183]; MID2 [HINT, HuRI, IntAct, Lit-BM-17; PMID 21143188, 25416956, 32296183, 19690564]; MKRN2 [HuRI, IntAct; PMID 25416956, 32296183]; MUL1 [HINT, SPIKE; PMID 28763789, 19690564]; OTUB1 [HINT, HuRI, IntAct; PMID 33961781, 25416956, 31515488, 32296183]; RFWD3 [Lit-BM-17, SPIKE; PMID 19549727, 19690564]; RING1 [HuRI, IntAct, SPIKE; PMID 19549727, 32296183]; RNF10 [HINT, SPIKE; PMID 33961781, 19549727]; RNF11 [HPRD, HuRI, IntAct, Lit-BM-17, SPIKE; PMID 15231748, 19549727, 19690564, 21516116, 31515488, 32296183, 16189514]; RNF115 [HuRI, IntAct, SPIKE; PMID 19690564, 25416956, 31515488, 32296183]; RNF126 [HPRD, HuRI, IntAct, SPIKE; PMID 16189514, 19549727]; RNF14 [IntAct, SPIKE; PMID 19549727, 25416956, 31515488]; RNF166 [HuRI, IntAct; PMID 19549727, 32296183]; RNF167 [HINT, SPIKE; PMID 33650289, 19690564]; RNF181 [HuRI, IntAct, SPIKE; PMID 19690564, 32296183]; RNF185 [HuRI, IntAct; PMID 19549727, 32296183]; RNF2 [HuRI, IntAct; PMID 19549727, 32296183]; RNF25 [HINT, IntAct, Lit-BM-17; PMID 33961781, 36949045, 19549727, 19690564]; RNF4 [HINT, Lit-BM-17, SPIKE; PMID 23560854, 19549727, 19690564]; RNF5 [HuRI, IntAct; PMID 19549727, 25416956, 32296183]; TRIM2 [HINT, SPIKE; PMID 36481767, 19549727]; TRIM27 [HINT, Lit-BM-17, SPIKE; PMID 21143188, 19549727]; TRIM39 [HPRD, HuRI, IntAct, SPIKE; PMID 16189514, 19549727, 25416956]; TRIM50 [HINT, HuRI; PMID 21143188]; TRIM8 [HuRI, IntAct, SPIKE; PMID 19549727, 32296183]; UBTD1 [HINT, HuRI, IntAct, Lit-BM-17; PMID 24211586, 19549727, 32296183]
10. Binding partners, no direction known: ZNRF1 [HuRI, IntAct, Lit-BM-17, SPIKE; PMID 19549727, 19690564, 32296183]

Intercellular roles and location: intracellular